A KEGG ortholog group

Pathways:
- Autophagy - yeast (map04138)
- Autophagy - animal (map04140)
- Lysosome (map04142)
- Phagosome (map04145)
- Efferocytosis (map04148)
- Salmonella infection (map05132)

Diseases:
- Primary dystonia (H00831)

Functional classification:
- KEGG Orthology (KO) > Brite Hierarchies > Protein families: genetic information processing > Membrane trafficking
- Membrane trafficking > Endosome - Lysosome transport > Tethering complex > CORVET complex
- Membrane trafficking > Endosome - Lysosome transport > Tethering complex > Hops complex

Name of this ortholog: vacuolar protein sorting-associated protein 16
KEGG ortholog K20180
Symbol: VPS16

Genes in model organisms:
- Homo sapiens (human): VPS16
- Mus musculus (house mouse): Vps16
- Drosophila melanogaster (fruit fly): Vps16A
- Caenorhabditis elegans (nematode): vps-16
- Saccharomyces cerevisiae (budding yeast): VPS16
- Arabidopsis thaliana (thale cress): VCL1
- Rattus norvegicus (rat): Vps16
- Danio rerio (zebrafish): vps16
- Schizosaccharomyces pombe (fission yeast): vps16
- Oryza sativa japonica (Japanese rice): 4326864

Cross-references:
- GO: 0030897 0033263

References:
- Kim BY et al. Molecular characterization of mammalian homologues of class C Vps proteins that interact with syntaxin-7. J Biol Chem 276:29393-402 (2001) doi:10.1074/jbc.M101778200
- Stroupe C et al. Purification of active HOPS complex reveals its affinities for phosphoinositides and the SNARE Vam7p. EMBO J 25:1579-89 (2006) doi:10.1038/sj.emboj.7601051
